rRNA N-glycosylase (EC 3.2.2.22): catalytic mechanism

Abrin-A from the seeds of Abrus precatorius is a type II ribosome-inactivating protein (RIP) alongside the homologue Ricin. Like Ricin, it catalyses the endohydrolysis of the N-glycosidic bond at one specific adenosine A4324 on the 28S rRNA. This inhibition of protein biosynthesis is anti-carcinogenic. Abrin-A is composed of two chains which are linked by a disulphide bond. Type I RIPs such as α-Momorcharin however have a single chain, still retaining rRNA-glycosylase activity and share identical catalytic residues to Abrin-A and also excise adenines from a highly conserved loop rRNA.
Reference protein: Ribosome-inactivating protein momordin I,  (P16094) of Momordica charantia (Bitter gourd) (Balsam pear)
Reaction: adenosine (CHEBI:16335) + water (CHEBI:15377) => adenine (CHEBI:16708) + beta-D-ribose (CHEBI:47002)

Mechanism proposal 1 (rating 3 of 3): When in the active site, the substrate is in a strained high energy conformation which serves to weaken the C1-N9 bond. N-glycosidic bond cleavage is also facilitated by Arg186 and Ile94, where the resulting ribose oxocarbenium ion is stabilised by Glu183 and nucleophilically attacked by an incoming water molecule which also protonates adenine. The excised adenine and ribose sugar (apart of the ribosome) are free to dissociate from the enzyme, ready for another round of catalysis. Alongside the residues listed here, Tyr70 is important in substrate specificity where it is able to cycle through different conformations throughout the reaction. Experimental evidence suggests this is the most likely mechanism out of the two proposed. The mechanism is based on the protein α-Momorcharin, which has identical catalytic residues to Abrin-A indicating the same mechanism occurs in the two proteins.
Step 1. When in the active site, the substrate is in a strained high energy conformation which serves to weaken the C1-N9 bond. Both Arg186 and Ile94 act as electrostatic stabilisers by hydrogen bonding to N3 and N1 in adenine respectively, withdrawing electrons from this N-glycosidic bond thus facilitating bond cleavage.
Step 2. The resulting ribose oxycarbenium ion is stabilised by the positively charged Glu183. Adenine rotates 15° so that the nucleophile, water can enter and attack the oxocarbenium ion. Adenine is protonated by the released proton from water.
Chemical components: bimolecular nucleophilic addition, overall product formed, heterolysis, overall reactant used, elimination (not covered by the Ingold mechanisms), proton transfer
References: doi:10.1016/S0969-2126(00)00004-6; Crystal Structure of Abrin-a at 2.14 Å (PMID:7608980)

Mechanism proposal 2 (rating 2 of 3): Cleavage of the C1'-N9 bond between adenine and ribose is facilitated by the protonation of N3 by Arg186.The resulting oxycarbonium ion is stabilised by the negatively charged Glu183 residue. The loss of a proton from Arg186 deprotonates and thus activates a water molecule for nucleophilic attack on the C1' atom of the oxycarbonium ion. This is most likely through a concerted mechanism however it has been split into discrete steps to show all correct electron movement. The mechanism seen here uses α-Momorcharin residues but are also conserved in Abrin-A.
Step 1. The C1'-N9 bond between adenine and ribose is broken, facilitated by the protonation of N3 by Arg186.
Step 2. The resulting oxycarbenium ion is stabilised by the negatively charged Glu183 residue. The loss of a proton from Arg186 increases its basicity, causing it to deprotonate a water molecule, activating it for nucleophilic attack on the C1' atom of the oxycarbonium ion.
Chemical components: bimolecular nucleophilic addition, overall product formed, native state of enzyme regenerated, proton relay, unimolecular elimination by the conjugate base, heterolysis, overall reactant used, proton transfer
References: X-ray analysis of substrate analogs in the ricin A-chain active site (PMID:1433290)

Catalytic residues:
- Ile94 (Ile71 in PDB 1ahb chain A, CATH 3.40.420.10), main-N: electrostatic stabiliser, hydrogen bond donor
- Glu183 (Glu160 in PDB 1ahb chain A, CATH 3.40.420.10): electrostatic stabiliser
- Arg186 (Arg163 in PDB 1ahb chain A, CATH 4.10.470.10): activator, electrostatic stabiliser, hydrogen bond donor, proton acceptor, proton donor
